Organism: Burkholderia ambifaria (strain ATCC BAA-244 / DSM 16087 / CCUG 44356 / LMG 19182 / AMMD) (Burkholderia cepacia (strain AMMD))

Sub-pathway: dUMP from dCTP (dUTP route)
Step 1 of 2: dCTP deaminase, gene dcd (Bamb_2480), UniProt Q0BCT7, EC 3.5.4.13
  dCTP + H2O + H(+) = dUTP + NH4(+) [RHEA:22680]
  Evidence for the pathway: by sequence model
Step 2 of 2: Deoxyuridine 5'-triphosphate nucleotidohydrolase, gene dut (Bamb_2562), UniProt Q0BCK5, EC 3.6.1.23
  dUTP + H2O = dUMP + diphosphate + H(+) [RHEA:10248]
  Cofactors: Mg(2+)
  Function: This enzyme is involved in nucleotide metabolism: it produces dUMP, the immediate precursor of thymidine nucleotides and it decreases the intracellular concentration of dUTP so that uracil cannot be incorporated into DNA.
  Evidence for the pathway: by sequence model

Pathway: dUMP biosynthesis (pyrimidine metabolism) in Burkholderia ambifaria (strain ATCC BAA-244 / DSM 16087 / CCUG 44356 / LMG 19182 / AMMD) (Burkholderia cepacia (strain AMMD)).
